Pathway figure: Cell wall integrity (CWI) signaling pathway with transcriptomic expression changes during limonene stress
Paper: Physiological and Transcriptional Responses of Saccharomyces cerevisiae to d-Limonene Show Changes to the Cell Wall but Not to the Plasma Membrane. Timothy C. R. Brennan, et al. Appl Environ Microbiol. 2013 Jun;79(12):3590-3600. PMC3675946, F6
Candidate Homo sapiens genes, from OCR of the figure and alias matching: MID2, GSC2, ROM1, LRG1, PGK1

Caption: Cell wall integrity (CWI) signaling pathway with transcriptomic expression changes during limonene stress. Colors indicate the fold change (log2) cutoffs. Genes in bold represent genes that were differentially expressed (Bonferroni-corrected P value of <0.01). PM, plasma membrane; PIP2, phosphatidylinositol-4,5-bisphosphate. (Adapted from reference with permission.)
